MNXR118340: reaction in the MetaNetX namespace

Reaction: FMNH2 + 3 H(+) + pimeloyl-pantetheine-4-phosphorylserine residue = O-(S-7-oxoheptanoylpantetheine-4'-phosphoryl)serine residue + FMN + H2O
Mass and charge balanced.
Compounds:
- FMNH2 (MNXM1107623; chebi:57618), C17H21N4O9P, charge -2, SMILES CC1=C(C)C=C2C(=C1)NC1=C(NC(=O)NC1=O)N2C[C@H](O)[C@H](O)[C@H](O)COP(=O)([O-])[O-]
- H(+) (MNXM1; mnx:PROTON), H, charge 1, SMILES [H+]
- pimeloyl-pantetheine-4-phosphorylserine residue (MNXM727685; chebi:78846), C21H34N3O11PS*2, charge -2, SMILES [*]N[C@@H](COP(=O)([O-])OCC(C)(C)[C@@H](O)C(=O)NCCC(=O)NCCSC(=O)CCCCCC(=O)[O-])C([*])=O
- O-(S-7-oxoheptanoylpantetheine-4'-phosphoryl)serine residue (MNXM114468; chebi:136910), C21H35N3O10PS*2, charge -1, SMILES [*]N[C@@H](COP(=O)([O-])OCC(C)(C)[C@@H](O)C(=O)NCCC(=O)NCCSC(=O)CCCCCC=O)C([*])=O
- FMN (MNXM1364147; chebi:17621), C17H21N4O9P, charge 0, SMILES CC1=C(C)C=C2C(=C1)N=C1C(=O)NC(=O)N=C1N2C[C@H](O)[C@H](O)[C@H](O)COP(=O)(O)O
- H2O (WATER; mnx:WATER), H2O, charge 0, SMILES [H]O[H]

The same reaction in each source database:
- MetaCyc RXN-13837: 7-oxoheptanoyl-[acyl-carrier-protein] + an oxidized flavodoxin + H2O => a pimeloyl-[acp] + a reduced flavodoxin + H+
